iECO26_1355: genome-scale metabolic model of Escherichia coli O26:H11 str. 11368
A model in the BiGG Models knowledgebase.

The model has 2780 reactions, 1965 metabolites and 1354 genes. Metabolites by compartment: cytosol 1104, periplasm 476, extracellular space 385.

Subsystems (reactions, genes):
- Extracellular exchange: 384, 0
- Transport, Inner Membrane: 329, 241
- Transport, Outer Membrane Porin: 271, 7
- Glycerophospholipid Metabolism: 246, 24
- Cofactor and Prosthetic Group Biosynthesis: 228, 180
- Alternate Carbon Metabolism: 196, 175
- Nucleotide Salvage Pathway: 140, 77
- Cell Envelope Biosynthesis: 134, 53
- Inorganic Ion Transport and Metabolism: 126, 76
- Lipopolysaccharide Biosynthesis / Recycling: 56, 43
- Membrane Lipid Metabolism: 52, 14
- Oxidative Phosphorylation: 51, 89
- Transport, Outer Membrane: 47, 25
- Arginine and Proline Metabolism: 41, 40
- Murein Recycling: 38, 29
- Unassigned: 27, 34
- Purine and Pyrimidine Biosynthesis: 26, 22
- Tyrosine, Tryptophan, and Phenylalanine Metabolism: 23, 24
- tRNA Charging: 22, 23
- Glycolysis/Gluconeogenesis: 22, 31
- Transport Outer Membrane Porin: 21, 6
- Threonine and Lysine Metabolism: 19, 19
- Valine, Leucine, and Isoleucine Metabolism: 16, 15
- Murein Biosynthesis: 15, 10
- Transport: 15, 14
- Aromatic Acid Breakdown: 15, 16
- Citric Acid Cycle: 14, 21
- Methionine Metabolism: 14, 13
- Cysteine Metabolism: 14, 25
- Glycine and Serine Metabolism: 14, 14
- Nitrogen Metabolism: 13, 16
- Pentose Phosphate Pathway: 12, 12
- Pyruvate Metabolism: 11, 38
- Alanine and Aspartate Metabolism: 10, 13
- Histidine Metabolism: 10, 9
- Reactions with no subsystem: 10, 9
- Methylglyoxal Metabolism: 9, 8
- Folate Metabolism: 9, 10
- 4 hydroxyphenylacetate catabolism: 9, 8
- Anaplerotic Reactions: 8, 10
- Transport; Inner Membrane: 8, 1
- Intracellular demand: 7, 0
- Transport Inner Membrane: 7, 5
- Glutamate Metabolism: 6, 10
- Exchange: 5, 6
- Biomass and maintenance functions: 4, 2
- Glyoxylate Metabolism: 4, 4
- Alternate Carbon source: 4, 6
- Lysine Metabolism: 3, 3
- penicillin breakdown: 2, 4
- iron metabolism: 2, 2
- Lipopolysaccharide Biosynthesis Recycling: 2, 6
- Transport Outer Membrane: 1, 5
- Histidine metabolism: 1, 0
- Alternate Carbon metabolism: 1, 2
- Translation: 1, 1
- Tryptophan metabolism: 1, 1
- Tyrosine metabolism: 1, 1
- Phenylalanine Metabolism: 1, 5
- purine metabolism: 1, 1
- Urea Cycle: 1, 3

Biomass reaction E. coli biomass objective function (iJO1366) - WT - with 53.95 GAM estimate: 0.000223 10-Formyltetrahydrofolate [cytosol] + 0.000223 2-Demethylmenaquinol 8 [cytosol] + 2.5e-05 [2Fe-2S] iron-sulfur cluster [cytosol] + 0.000248 [4Fe-4S] iron-sulfur cluster [cytosol] + 0.000223 5-Methyltetrahydrofolate [cytosol] + 0.000279 Acetyl-CoA [cytosol] + 0.000223 Adenosylcobalamin [cytosol] + 0.499149 L-Alanine [cytosol] + 0.000223 S-Adenosyl-L-methionine [cytosol] + 0.28742 L-Arginine [cytosol] + 0.234232 L-Asparagine [cytosol] + 0.234232 L-Aspartate [cytosol] + 54.12 ATP [cytosol] + 0.000116 Bis-molybdopterin guanine dinucleotide [cytosol] + 2e-06 Biotin [cytosol] + 0.004952 Calcium [cytosol] + 0.000223 Chorismate [cytosol] + 0.004952 Chloride [cytosol] + 0.002944 Cardiolipin (tetrahexadecanoyl, n-C16:0) [periplasm] + 0.00229 Cardiolipin (tetrahexadec-9-enoyl, n-C16:1) [periplasm] + 0.00118 Cardiolipin (tetraoctadec-11-enoyl, n-C18:1) [periplasm] + 0.000168 Coenzyme A [cytosol] + 2.4e-05 Co2+ [cytosol] + 0.008151 Core oligosaccharide lipid A [extracellular space] + 0.129799 CTP [cytosol] + 0.000674 Copper [cytosol] + 0.088988 L-Cysteine [cytosol] + 0.024805 DATP [cytosol] + 0.025612 DCTP [cytosol] + 0.025612 DGTP [cytosol] + 0.024805 DTTP [cytosol] + 0.000223 Enterochelin [cytosol] + 0.000223 Flavin adenine dinucleotide oxidized [cytosol] + 0.006388 Fe2+ [cytosol] + 0.007428 Iron (Fe3+) [cytosol] + 0.255712 L-Glutamine [cytosol] + 0.255712 L-Glutamate [cytosol] + 0.595297 Glycine [cytosol] + 0.154187 Glycogen [cytosol] + 0.000223 Reduced glutathione [cytosol] + 0.209121 GTP [cytosol] + 48.7529 H2O [cytosol] + 0.000223 Heme O [cytosol] + 0.092056 L-Histidine [cytosol] + 0.282306 L-Isoleucine [cytosol] + 0.18569 Potassium [cytosol] + 0.437778 L-Leucine [cytosol] + 3e-06 Lipoate (protein bound) [cytosol] + 0.333448 L-Lysine [cytosol] + 3.1e-05 Malonyl CoA [cytosol] + 0.149336 L-Methionine [cytosol] + 0.008253 Magnesium [cytosol] + 0.000223 5,10-Methylenetetrahydrofolate [cytosol] + 0.000658 Manganese [cytosol] + 7e-06 Molybdate [cytosol] + 7e-06 Molybdopterin cytosine dinucleotide [cytosol] + 7e-06 Molybdopterin guanine dinucleotide [cytosol] + 0.000223 Menaquinol 8 [cytosol] + 0.001345 Two linked disacharide tripeptide murein units (uncrosslinked, middle of chain) [periplasm] + 0.000605 Two disacharide linked murein units, tripeptide crosslinked tetrapeptide (A2pm->D-ala) (middle of chain) [periplasm] + 0.005381 Two linked disacharide tetrapeptide murein units (uncrosslinked, middle of chain) [periplasm] + 0.005448 Two disacharide linked murein units, tetrapeptide corsslinked tetrapeptide (A2pm->D-ala) (middle of chain) [periplasm] + 0.000673 Three disacharide linked murein units (tetrapeptide crosslinked tetrapeptide (A2pm->D-ala) & tetrapeptide corsslinked tetrapeptide (A2pm->D-ala)) (middle of chain) [periplasm] + 0.001787 Nicotinamide adenine dinucleotide [cytosol] + 4.5e-05 Nicotinamide adenine dinucleotide - reduced [cytosol] + 0.000112 Nicotinamide adenine dinucleotide phosphate [cytosol] + 0.000335 Nicotinamide adenine dinucleotide phosphate - reduced [cytosol] + 0.012379 Ammonium [cytosol] + 0.000307 Nickel [cytosol] + 0.012366 Phosphatidylethanolamine (dihexadecanoyl, n-C16:0) [cytosol] + 0.031798 Phosphatidylethanolamine (dihexadecanoyl, n-C16:0) [periplasm] + 0.009618 Phosphatidylethanolamine (dihexadec-9enoyl, n-C16:1) [cytosol] + 0.024732 Phosphatidylethanolamine (dihexadec-9enoyl, n-C16:1) [periplasm] + 0.004957 Phosphatidylethanolamine (dioctadec-11-enoyl, n-C18:1) [cytosol] + 0.012747 Phosphatidylethanolamine (dioctadec-11-enoyl, n-C18:1) [periplasm] + 0.005707 Phosphatidylglycerol (dihexadecanoyl, n-C16:0) [cytosol] + 0.004892 Phosphatidylglycerol (dihexadecanoyl, n-C16:0) [periplasm] + 0.004439 Phosphatidylglycerol (dihexadec-9-enoyl, n-C16:1) [cytosol] + 0.003805 Phosphatidylglycerol (dihexadec-9-enoyl, n-C16:1) [periplasm] + 0.002288 Phosphatidylglycerol (dioctadec-11-enoyl, n-C18:1) [cytosol] + 0.001961 Phosphatidylglycerol (dioctadec-11-enoyl, n-C18:1) [periplasm] + 0.180021 L-Phenylalanine [cytosol] + 0.000223 Protoheme [cytosol] + 0.214798 L-Proline [cytosol] + 0.03327 Putrescine [cytosol] + 0.000223 Pyridoxal 5'-phosphate [cytosol] + 0.000223 Ubiquinol-8 [cytosol] + 0.000223 Riboflavin [cytosol] + 0.209684 L-Serine [cytosol] + 0.000223 Siroheme [cytosol] + 0.004126 Sulfate [cytosol] + 0.006744 Spermidine [cytosol] + 9.8e-05 Succinyl-CoA [cytosol] + 0.000223 5,6,7,8-Tetrahydrofolate [cytosol] + 0.000223 Thiamine diphosphate [cytosol] + 0.246506 L-Threonine [cytosol] + 0.055234 L-Tryptophan [cytosol] + 0.133993 L-Tyrosine [cytosol] + 5.5e-05 Undecaprenyl diphosphate [cytosol] + 0.140101 UTP [cytosol] + 0.411184 L-Valine [cytosol] + 0.000324 Zinc [cytosol] => 53.95 ADP [cytosol] + 53.95 H+ [cytosol] + 53.9459 Phosphate [cytosol] + 0.749831 Diphosphate [cytosol]

Biomass reaction E. coli biomass objective function (iJO1366) - core - with 53.95 GAM estimate: 0.000223 10-Formyltetrahydrofolate [cytosol] + 2.6e-05 [2Fe-2S] iron-sulfur cluster [cytosol] + 0.000223 2-Octaprenyl-6-hydroxyphenol [cytosol] + 0.00026 [4Fe-4S] iron-sulfur cluster [cytosol] + 0.513689 L-Alanine [cytosol] + 0.000223 S-Adenosyl-L-methionine [cytosol] + 0.295792 L-Arginine [cytosol] + 0.241055 L-Asparagine [cytosol] + 0.241055 L-Aspartate [cytosol] + 54.1248 ATP [cytosol] + 0.000122 Bis-molybdopterin guanine dinucleotide [cytosol] + 2e-06 Biotin [cytosol] + 0.005205 Calcium [cytosol] + 0.005205 Chloride [cytosol] + 0.000576 Coenzyme A [cytosol] + 2.5e-05 Co2+ [cytosol] + 0.133508 CTP [cytosol] + 0.000709 Copper [cytosol] + 0.09158 L-Cysteine [cytosol] + 0.026166 DATP [cytosol] + 0.027017 DCTP [cytosol] + 0.027017 DGTP [cytosol] + 0.026166 DTTP [cytosol] + 0.000223 Flavin adenine dinucleotide oxidized [cytosol] + 0.006715 Fe2+ [cytosol] + 0.007808 Iron (Fe3+) [cytosol] + 0.26316 L-Glutamine [cytosol] + 0.26316 L-Glutamate [cytosol] + 0.612638 Glycine [cytosol] + 0.215096 GTP [cytosol] + 48.6015 H2O [cytosol] + 0.094738 L-Histidine [cytosol] + 0.290529 L-Isoleucine [cytosol] + 0.195193 Potassium [cytosol] + 0.019456 KDO(2)-lipid IV(A) [extracellular space] + 0.450531 L-Leucine [cytosol] + 0.343161 L-Lysine [cytosol] + 0.153686 L-Methionine [cytosol] + 0.008675 Magnesium [cytosol] + 0.000223 5,10-Methylenetetrahydrofolate [cytosol] + 0.000691 Manganese [cytosol] + 7e-06 Molybdate [cytosol] + 0.013894 Two disacharide linked murein units, pentapeptide crosslinked tetrapeptide (A2pm->D-ala) (middle of chain) [periplasm] + 0.001831 Nicotinamide adenine dinucleotide [cytosol] + 0.000447 Nicotinamide adenine dinucleotide phosphate [cytosol] + 0.013013 Ammonium [cytosol] + 0.000323 Nickel [cytosol] + 0.017868 Phosphatidylethanolamine (dihexadecanoyl, n-C16:0) [cytosol] + 0.045946 Phosphatidylethanolamine (dihexadecanoyl, n-C16:0) [periplasm] + 0.054154 Phosphatidylethanolamine (dihexadec-9enoyl, n-C16:1) [cytosol] + 0.02106 Phosphatidylethanolamine (dihexadec-9enoyl, n-C16:1) [periplasm] + 0.185265 L-Phenylalanine [cytosol] + 0.000223 Protoheme [cytosol] + 0.221055 L-Proline [cytosol] + 0.000223 Pyridoxal 5'-phosphate [cytosol] + 0.000223 Riboflavin [cytosol] + 0.215792 L-Serine [cytosol] + 0.000223 Siroheme [cytosol] + 0.004338 Sulfate [cytosol] + 0.000223 5,6,7,8-Tetrahydrofolate [cytosol] + 0.000223 Thiamine diphosphate [cytosol] + 0.253687 L-Threonine [cytosol] + 0.056843 L-Tryptophan [cytosol] + 0.137896 L-Tyrosine [cytosol] + 5.5e-05 Undecaprenyl diphosphate [cytosol] + 0.144104 UTP [cytosol] + 0.423162 L-Valine [cytosol] + 0.000341 Zinc [cytosol] => 53.95 ADP [cytosol] + 53.95 H+ [cytosol] + 53.9457 Phosphate [cytosol] + 0.773903 Diphosphate [cytosol]